Pathway: fatty acid biosynthesis
Organism: Helicobacter hepaticus (strain ATCC 51449 / 3B1)

Class: Lipid metabolism

Member: Acyl carrier protein, gene acpP (HH_0728), UniProt Q7VI80
  Location: Cytoplasm
  Function: Carrier of the growing fatty acid chain in fatty acid biosynthesis.
  Evidence for the pathway: by sequence model
Member: Beta-ketoacyl-[acyl-carrier-protein] synthase III, gene fabH (HH_0681), UniProt P59813, EC 2.3.1.180
  malonyl-[ACP] + acetyl-CoA + H(+) = 3-oxobutanoyl-[ACP] + CO2 + CoA [RHEA:12080]
  Location: Cytoplasm
  Function: Catalyzes the condensation reaction of fatty acid synthesis by the addition to an acyl acceptor of two carbons from malonyl-ACP. Catalyzes the first condensation reaction which initiates fatty acid synthesis and may therefore play a role in governing the total rate of fatty acid production. Possesses both acetoacetyl-ACP synthase and acetyl transacylase activities. Its substrate specificity determines the biosynthesis of branched-chain and/or straight-chain of fatty acids.
  Evidence for the pathway: by sequence model
